TPP regulon
Bacillus cereus ATCC 14579, RegPrecise 3

Biological process: Thiamine biosynthesis
Effector: Thiamine pyrophosphate
Regulator family: RF00059
Regulog: TPP - Bacillales
Regulator type: RNA regulatory element
Size: 19 genes in 6 operons
Method: comparative genomics reconstruction; positions are relative to the first gene's start codon

Regulated operons:
- thiT. Element: GTTATCACTGGGGGA... at -187 (score 56.2). Genes: thiT (BC4808): Substrate-specific component ThiT of thiamin ECF transporter.
- thiC. Element: AGTGATAAACTAGGG... at -229 (score 78.8). Genes: thiC (BC5227): Thiamin biosynthesis protein ThiC.
- COG0011-thiX2-thiY2-thiZ2. Element: ATTAAGGACCGGGGA... at -202 (score 60.6). Genes: COG0011 (BC0424): Cytoplasmic thiamin-binding component of thiamin ABC transporter, COG0011 family; thiX2 (BC0425): Thiamin ABC transporter, transmembrane component; thiY2 (BC0426): Thiamin ABC transporter, substrate-binding component; thiZ2 (BC0427): Thiamin ABC transporter, ATPase component.
- tenA. Element: TCATCCACTAGGGGG... at -232 (score 82.3). Genes: tenA (BC2551): 4-amino-5-aminomethyl-2-methylpyrimidine hydrolase TenA.
- tenA-thiZ-thiX-thiY-tenI-thiO-thiS-thiG-thiF-thiD. Element: TAGTTTGCTAGGAGA... at -360 (score 66.4); GAAACCACTAGGGGT... at -188 (score 74.6). Genes: tenA (BC0742): 4-amino-5-aminomethyl-2-methylpyrimidine hydrolase TenA; thiZ (BC0743): Hydroxymethylpyrimidine ABC transporter, ATPase component; thiX (BC0744): Hydroxymethylpyrimidine ABC transporter, transmembrane component; thiY (BC0745): Hydroxymethylpyrimidine ABC transporter, substrate-binding component; tenI (BC0746): Thiamin-phosphate pyrophosphorylase (EC 2.5.1.3); thiO (BC0747): Glycine oxidase ThiO (EC 1.4.3.19); thiS (BC0748): Sulfur carrier protein ThiS; thiG (BC0749): Thiazole synthase ThiG; thiF (BC0750): Sulfur carrier protein adenylyltransferase ThiF; thiD (BC0751): Phosphomethylpyrimidine kinase (EC 2.7.4.7).
- thiM-thiE. Element: AAGAAACACATGGGA... at -184 (score 56.3). Genes: thiM (BC0419): Hydroxyethylthiazole kinase (EC 2.7.1.50); thiE (BC0420): Thiamin-phosphate pyrophosphorylase (EC 2.5.1.3).
